Pepticinnamin E, Pepticinnamin N, Pepticinnamin O, Pepticinnamin P biosynthetic gene cluster from Streptomyces mirabilis P8-A2 (MIBiG BGC0003371)

Organism: Streptomyces mirabilis P8-A2 (NCBI taxon 68239)
Biosynthetic class: NRPS, Type I; PKS, Type II aromatic
Locus: NZ_JARAKF010000001.1, positions 4133563-4178256. Evidence linking the locus to the compound: Correlation of genomic and metabolomic data [doi:10.1021/acs.jnatprod.4c00029]
Annotation: completeness unknown, quality questionable.

Compounds
- Pepticinnamin E: C49H54ClN5O10, 907.3559 Da; SMILES CCC/C=C\C1=CC=CC=C1/C=C/C(=O)N[C@H](CC1=CC=C(O)C=C1)C(=O)N(C)[C@@H](CC1=C(Cl)C(O)=C(OC)C=C1)C(=O)N(C)[C@@H](CC1=CC=CC=C1)C(=O)OC[C@H]1NC(=O)CNC1=O; structure evidence: NMR [doi:10.1021/acs.jnatprod.4c00029]; Mass spectrometry [doi:10.1021/acs.jnatprod.4c00029]; Other (Marfey’s Reaction) [doi:10.1021/acs.jnatprod.4c00029]; Other (Correlation of genomic and metabolomic data) [doi:10.1021/acs.jnatprod.4c00029]; database ids npatlas:NPA003495
- Pepticinnamin N: C49H55N5O10, 873.3949 Da; SMILES O=C(N[C@H](CC1=CC=C(O)C=C1)C(N(C)[C@@H](CC2=CC(O)=C(OC)C=C2)C(N(C)[C@@H](CC3=CC=CC=C3)C(OC[C@H]4NC(CNC4=O)=O)=O)=O)=O)/C=C/C5=CC=CC=C5/C=C\CCC; structure evidence: NMR [doi:10.1021/acs.jnatprod.4c00029]; Mass spectrometry [doi:10.1021/acs.jnatprod.4c00029]; Other (Correlation of genomic and metabolomic data) [doi:10.1021/acs.jnatprod.4c00029]
- Pepticinnamin O: C44H48ClN3O8, 781.3130 Da; SMILES O=C(N[C@H](CC1=CC=C(O)C=C1)C(N(C)[C@@H](CC2=CC=C(OC)C(O)=C2Cl)C(N(C)[C@@H](CC3=CC=CC=C3)C(O)=O)=O)=O)/C=C/C4=CC=CC=C4/C=C\CCC; bioactivity: Cytotoxicity (tested, not observed); structure evidence: NMR [doi:10.1021/acs.jnatprod.4c00029]; Mass spectrometry [doi:10.1021/acs.jnatprod.4c00029]; Other (Marfey’s Reaction) [doi:10.1021/acs.jnatprod.4c00029]; Other (Correlation of genomic and metabolomic data) [doi:10.1021/acs.jnatprod.4c00029]
- Pepticinnamin P: C44H49N3O8, 747.3520 Da; SMILES O=C(N[C@H](CC1=CC=C(O)C=C1)C(N(C)[C@@H](CC2=CC=C(OC)C(O)=C2)C(N(C)[C@@H](CC3=CC=CC=C3)C(O)=O)=O)=O)/C=C/C4=CC=CC=C4/C=C\CCC; bioactivity: Cytotoxicity (tested, not observed); structure evidence: NMR [doi:10.1021/acs.jnatprod.4c00029]; Mass spectrometry [doi:10.1021/acs.jnatprod.4c00029]; Other (Marfey’s Reaction) [doi:10.1021/acs.jnatprod.4c00029]; Other (Correlation of genomic and metabolomic data) [doi:10.1021/acs.jnatprod.4c00029]

References: doi:10.1021/acs.jnatprod.4c00029